L-histidine biosynthesis in Chromohalobacter israelensis (strain ATCC BAA-138 / DSM 3043 / CIP 106854 / NCIMB 13768 / 1H11) (Chromohalobacter salexigens)

Class: Amino-acid biosynthesis

Sub-pathway: L-histidine from 5-phospho-alpha-D-ribose 1-diphosphate
Step 1 of 9: ATP phosphoribosyltransferase, gene hisG (Csal_2213), UniProt Q1QVE4, EC 2.4.2.17
  1-(5-phospho-beta-D-ribosyl)-ATP + diphosphate = 5-phospho-alpha-D-ribose 1-diphosphate + ATP [RHEA:18473]
  Location: Cytoplasm
  Evidence for the pathway: by sequence model
Step 1 of 9: ATP phosphoribosyltransferase regulatory subunit, gene hisZ (Csal_1281), UniProt Q1QY22
  Location: Cytoplasm
  Function: Required for the first step of histidine biosynthesis. May allow the feedback regulation of ATP phosphoribosyltransferase activity by histidine.
  Evidence for the pathway: by sequence model
Step 2 of 9: Phosphoribosyl-ATP pyrophosphatase, gene hisE (Csal_0594), UniProt Q1R002, EC 3.6.1.31
  1-(5-phospho-beta-D-ribosyl)-ATP + H2O = 1-(5-phospho-beta-D-ribosyl)-5'-AMP + diphosphate + H(+) [RHEA:22828]
  Location: Cytoplasm
  Evidence for the pathway: by sequence model
Step 3 of 9: Phosphoribosyl-AMP cyclohydrolase, gene hisI (Csal_1883), UniProt Q1QWC3, EC 3.5.4.19
  1-(5-phospho-beta-D-ribosyl)-5'-AMP + H2O = 1-(5-phospho-beta-D-ribosyl)-5-[(5-phospho-beta-D-ribosylamino)methylideneamino]imidazole-4-carboxamide [RHEA:20049]
  Cofactors: Mg(2+), Zn(2+)
  Location: Cytoplasm
  Evidence for the pathway: by sequence model
Step 4 of 9: 1-(5-phosphoribosyl)-5-[(5-phosphoribosylamino)methylideneamino] imidazole-4-carboxamide isomerase, gene hisA (Csal_0517), UniProt Q1R079, EC 5.3.1.16
  1-(5-phospho-beta-D-ribosyl)-5-[(5-phospho-beta-D-ribosylamino)methylideneamino]imidazole-4-carboxamide = 5-[(5-phospho-1-deoxy-D-ribulos-1-ylimino)methylamino]-1-(5-phospho-beta-D-ribosyl)imidazole-4-carboxamide [RHEA:15469]
  Location: Cytoplasm
  Evidence for the pathway: by sequence model
Step 5 of 9: Imidazole glycerol phosphate synthase subunit HisF, gene hisF (Csal_0516), UniProt Q1R080, EC 4.3.2.10
  5-[(5-phospho-1-deoxy-D-ribulos-1-ylimino)methylamino]-1-(5-phospho-beta-D-ribosyl)imidazole-4-carboxamide + L-glutamine = D-erythro-1-(imidazol-4-yl)glycerol 3-phosphate + 5-amino-1-(5-phospho-beta-D-ribosyl)imidazole-4-carboxamide + L-glutamate + H(+) [RHEA:24793]
  Location: Cytoplasm
  Function: IGPS catalyzes the conversion of PRFAR and glutamine to IGP, AICAR and glutamate. The HisF subunit catalyzes the cyclization activity that produces IGP and AICAR from PRFAR using the ammonia provided by the HisH subunit.
  Evidence for the pathway: by sequence model
Step 6 of 9: Imidazoleglycerol-phosphate dehydratase, gene hisB (Csal_0519), UniProt Q1R077, EC 4.2.1.19
  D-erythro-1-(imidazol-4-yl)glycerol 3-phosphate = 3-(imidazol-4-yl)-2-oxopropyl phosphate + H2O [RHEA:11040]
  Location: Cytoplasm
  Evidence for the pathway: by sequence model
Step 7 of 9: Histidinol-phosphate aminotransferase, gene hisC (Csal_0507), UniProt Q1R089, EC 2.6.1.9
  L-histidinol phosphate + 2-oxoglutarate = 3-(imidazol-4-yl)-2-oxopropyl phosphate + L-glutamate [RHEA:23744]
  Cofactors: pyridoxal 5'-phosphate
  Evidence for the pathway: by sequence model
